superpathway of Clostridium acetobutylicum solventogenic fermentation

Organisms with evidence: Clostridium acetobutylicum ATCC 824, Corynebacterium glutamicum ATCC 13032, Saccharomyces cerevisiae, Zea mays, Chlamydomonas reinhardtii, Homo sapiens, Cupriavidus pinatubonensis JMP134, Streptococcus mutans, Escherichia coli str. K-12 substr. MG1655, Solanum tuberosum, Lathyrus oleraceus, Nicotiana tabacum, Salmonella enterica subsp. enterica serovar Typhimurium str. LT2, Pseudomonas putida F1, Pseudomonas sp. CF600, Bilophila wadsworthia, Sulfurisphaera tokodaii str. 7, Methanothermobacter thermautotrophicus str. Delta H, Thermotoga maritima, Trichomonas vaginalis, Clostridium acetobutylicum, Hydrogenobacter thermophilus, Pyrococcus furiosus, Methanococcus maripaludis, Pseudomonas simiae, Enterococcus faecalis, Clostridium kluyveri, Cupriavidus necator, Metallosphaera sedula, Cereibacter sphaeroides, Methylibium petroleiphilum PM1, Arabidopsis thaliana, Methanothermococcus thermolithotrophicus, Clostridium beijerinckii, Pseudomonas putida, Saccharomyces cerevisiae S288C, Clostridium saccharobutylicum
Source: MetaCyc
The source copy stores no step order; order and directions below are inferred from shared metabolites.

Steps:
1. ethanol + NAD+ <=> acetaldehyde + NADH + H+ (EC 1.1.1.1; ALCOHOL-DEHYDROG-RXN)
   enzyme: alcohol dehydrogenase, gene not recorded
   enzyme: alcohol dehydrogenase [Clostridium acetobutylicum], encoded by adhE (CA_P0162)
   enzyme: ethanol dehydrogenase [Corynebacterium glutamicum], encoded by fadH (Q8NTI8); activated by Zn2+; inhibited by EDTA
   enzyme: alcohol dehydrogenase [Saccharomyces cerevisiae], encoded by ADH5 (YBR145W)
   enzyme: alcohol dehydrogenase [Zea mays], encoded by ADH1 (P00333)
   enzyme: alcohol dehydrogenase [Chlamydomonas reinhardtii], encoded by ADH1 (A8JI07); located in chloroplast
   enzyme: ethanol dehydrogenase [Saccharomyces cerevisiae], encoded by ADH1 (YOL086C), ADH3 (YMR083W), ADH2 (YMR303C)
   enzyme: ethanol:NAD+ oxidoreductase [Homo sapiens], encoded by ADH1B (P00325); inhibited by N-isopropylformamide, a sulfoxide, 4-methylpyrazole
   enzyme: ethanol dehydrogenase, gene not recorded
   enzyme: ethanol dehydrogenase [Ralstonia eutropha], encoded by furX (Q46UZ9)
   enzyme: NAD-dependent alcohol dehydrogenase [Streptococcus mutans], encoded by adhE (P72480)
   enzyme: ethanol dehydrogenase [Escherichia coli], encoded by adhE (b1241); cofactors: Fe2+; activated by 3-pyridinecarboxaldehyde adenine dinucleotide, NAD+, a thiol; inhibited by AMP, ADP-D-ribose, AMP (competitive), guaiacol, benzaldehyde (competitive); located in cytosol
   enzyme: alcohol dehydrogenase [Solanum tuberosum], encoded by ADH1 (P14673)
   enzyme: ethanol dehydrogenase [Escherichia coli], encoded by adhP (b1478); inhibited by 4-methylpyrazole (noncompetitive), pyrazole (noncompetitive); located in cytosol
   enzyme: alcohol dehydrogenase, gene not recorded; inhibited by pyrazole
   enzyme: alcohol dehydrogenase [Pisum sativum], encoded by adh (P12886)
   enzyme: alcohol dehydrogenase [Nicotiana tabacum], encoded by ADH2 (Q6IVK8)
   enzyme: alcohol dehydrogenase [Salmonella enterica], encoded by eutG
2. acetaldehyde + coenzyme A + NAD+ <=> acetyl-CoA + NADH + H+ (EC 1.2.1.10; ACETALD-DEHYDROG-RXN)
   enzyme: acylating aldehyde dehydrogenase [Pseudomonas putida], encoded by todI (Q51949)
   enzyme: acetaldehyde dehydrogenase [Clostridium acetobutylicum], encoded by adhE (CA_P0162)
   enzyme: acetaldehyde dehydrogenase [Escherichia coli], encoded by adhE (b1241); cofactors: Fe2+; activated by a thiol, 3-pyridinecarboxaldehyde adenine dinucleotide, NAD+; inhibited by AMP (competitive), guaiacol, ADP-D-ribose, benzaldehyde (competitive), AMP; located in cytosol
   enzyme: acetaldehyde dehydrogenase (acetylating) [Salmonella enterica], encoded by eutE (STM2463)
   enzyme: acetaldehyde dehydrogenase (acetylating) [Escherichia coli], encoded by mhpF (b0351); inhibited by acetaldehyde (competitive); located in cytosol
   enzyme: acetaldehyde dehydrogenase [Chlamydomonas reinhardtii], encoded by ADH1 (A8JI07); located in chloroplast
   enzyme: acetaldehyde dehydrogenase [Escherichia coli], encoded by eutE (b2455); located in cytosol
   enzyme: acetaldehyde dehydrogenase, gene not recorded
   enzyme: aldehyde dehydrogenase, gene not recorded
   enzyme: acetaldehyde dehydrogenase (acylating) [Pseudomonas sp. CF600], encoded by dmpF (Q52060)
   enzyme: acetaldehyde dehydrogenase (acetylating) [Bilophila wadsworthia], encoded by adhE (HMPREF0179_00640)
   enzyme: acetaldehyde dehydrogenase [Pseudomonas putida], encoded by cmtH
3. pyruvate + coenzyme A + 2 oxidized ferredoxin [iron-sulfur] cluster <=> acetyl-CoA + CO2 + 2 reduced ferredoxin [iron-sulfur] cluster + H+ (EC 1.2.7.1; PYRUFLAVREDUCT-RXN)
   enzyme: pyruvate:ferredoxin oxidoreductase [Sulfolobus tokodaii], encoded by ST2300 (P72578); cofactors: a [4Fe-4S] iron-sulfur cluster, thiamine diphosphate, Mg2+
   enzyme: pyruvate synthase [Methanothermobacter thermautotrophicus], encoded by porA (MTH_1739) + porB (MTH_1738) + porC (MTH_1740) + porD (MTH_1740.1); cofactors: a [4Fe-4S] iron-sulfur cluster
   enzyme: pyruvate:ferredoxin oxidoreductase, gene not recorded; cofactors: thiamine diphosphate
   enzyme: pyruvate synthase, gene not recorded
   enzyme: pyruvate:ferredoxin oxidoreductase, gene not recorded (protein α subunit + β subunit); cofactors: a [4Fe-4S] iron-sulfur cluster, thiamine diphosphate; inhibited by coenzyme A (competitive)
   enzyme: pyruvate-ferredoxin oxidoreductase, gene not recorded
   enzyme: pyruvate:ferredoxin oxidoreductase [Thermotoga maritima], encoded by porA (TM_0017) + porB (TM_0018) + porC (TM_0015) + porD (TM_0016); cofactors: a [2Fe-2S] iron-sulfur cluster, a [4Fe-4S] iron-sulfur cluster, thiamine diphosphate; inhibited by nitrite
   enzyme: pyruvate:ferredoxin oxidoreductase [Trichomonas vaginalis], encoded by pfoA (Q27088); cofactors: a [4Fe-4S] iron-sulfur cluster, thiamine diphosphate; inhibited by acetyl-CoA (competitive)
   enzyme: pyruvate synthase [Clostridium acetobutylicum], encoded by pfoA (Q97GY6); cofactors: thiamine diphosphate; inhibited by coenzyme A
   enzyme: pyruvate-ferredoxin oxidoreductase, gene not recorded (protein pyruvate-ferredoxin oxidoreductase subunit); cofactors: thiamine, an iron-sulfur cluster
   enzyme: pyruvate:ferredoxin oxidoreductase [Hydrogenobacter thermophilus], encoded by porA (Q9LBF9) + porB (Q9LBF8) + porG (Q9LBF7) + porD (Q9LBG0)
   enzyme: pyruvate ferredoxin oxidoreductase, gene not recorded (protein pyruvate ferredoxin oxidoreductase α subunit + pyruvate ferredoxin oxidoreductase β subunit + pyruvate ferredoxin oxidoreductase δ subunit + pyruvate ferredoxin oxidoreductase γ subunit)
   enzyme: pyruvate:ferredoxin oxidoreductase, gene not recorded
   enzyme: pyruvate synthase [Pyrococcus furiosus], encoded by porG, porD, porB, porA
   enzyme: pyruvate synthase [Hydrogenobacter thermophilus], encoded by porE
   enzyme: pyruvate synthase [Methanococcus maripaludis], encoded by porD, porC, porB, porA
   enzyme: pyruvate synthase [Chlamydomonas reinhardtii], encoded by PFR1
4. 2 acetyl-CoA <=> acetoacetyl-CoA + coenzyme A (EC 2.3.1.16, 2.3.1.9; ACETYL-COA-ACETYLTRANSFER-RXN)
   enzyme: acetyl-CoA C-acetyltransferase [Pseudomonas simiae], encoded by PS417_10515 (A0A1N7U0F8)
   enzyme: acetyl-CoA acetyltransferase [Homo sapiens], encoded by ACAT1 (P24752); activated by Na+ (allosteric), K+ (allosteric)
   enzyme: acetyl-CoA C-acetyltransferase [Enterococcus faecalis], encoded by mvaE (Q9FD70); inhibited by coenzyme A (competitive)
   enzyme: acetyl-CoA acetyltransferase [Clostridium kluyveri], encoded by thlA1 (A5N3I5); cofactors: L-selenomethionine
   enzyme: acetyl-CoA C-acetyltransferase, gene not recorded (protein acetyl-CoA C-acetyltransferase monomer)
   enzyme: acetyl-CoA acetyltransferase [Cupriavidus necator], encoded by phbA (H16_A1438)
   enzyme: acetyl-CoA C-acetyltransferase [Cupriavidus necator], encoded by bktB (H16_A1445)
   enzyme: acetoacetyl-CoA β-ketothiolase [Metallosphaera sedula], encoded by Msed_0656 (A4YEH9)
   enzyme: acetoacetyl-CoA thiolase, gene not recorded
   enzyme: acetyl-CoA acetyltransferase [Escherichia coli], encoded by atoB (b2224); inhibited by acetoacetyl-CoA; located in cytosol
   enzyme: acetyl-CoA acetyltransferase [Cereibacter sphaeroides], encoded by phaA (Q3IZW1)
   enzyme: acetyl-CoA acetyltransferase [Homo sapiens], encoded by ACAT2 (Q9BWD1)
   enzyme: acetyl-CoA acetyltransferase [Clostridium acetobutylicum], encoded by thl (CA_C2873); inhibited by iodoacetamide, 5,5'-dithio-bis-2-nitrobenzoate, coenzyme A (competitive), ATP, butanoyl-CoA; located in cytosol
   enzyme: acetyl-CoA C-acetyltransferase [Methylibium petroleiphilum PM1], encoded by Mpe_A3367 (A2SL81)
   enzyme: acetyl-CoA acetyltransferase [Saccharomyces cerevisiae], encoded by ERG10 (YPL028W); located in cytoplasm
   enzyme: acetyl-CoA acetyltransferase [Arabidopsis thaliana], encoded by AACT2, AACT1
   enzyme: acetyl-CoA acetyltransferase [Methanothermococcus thermolithotrophicus], encoded by mvaE (A0A384E138)
   follows step 2
5. acetyl-CoA + acetoacetate <=> acetate + acetoacetyl-CoA (EC 2.8.3.9; ACETOACETYL-COA-TRANSFER-RXN)
   enzyme: acetoacetyl-CoA transferase [Escherichia coli], encoded by atoA (b2222) + atoD (b2221); inhibited by coenzyme A (competitive), p-chloromercuribenzoate, acetyl-CoA (competitive); located in cytosol
   enzyme: acetate-acetoacetate CoA-transferase [Clostridium acetobutylicum], encoded by ctfA (CA_P0163) + ctfB (CA_P0164); inhibited by butan-1-ol, acetoacetate, acetone, acetyl-CoA, pyruvate, butanoyl-CoA, propan-1-ol, coenzyme A, butan-2-one
   follows step 3, 2
6. butanoyl-CoA + acetoacetate <=> butanoate + acetoacetyl-CoA (EC 2.8.3.9; 2.8.3.9-RXN)
   enzyme: butyryl-CoA:acetoacetate CoA-transferase, gene not recorded
   enzyme: butyrate-acetoacetate CoA-transferase [Clostridium acetobutylicum], encoded by ctfA (CA_P0163) + ctfB (CA_P0164); inhibited by acetoacetate, acetone, acetyl-CoA, pyruvate, butan-2-one, propan-1-ol, coenzyme A, butanoyl-CoA, butan-1-ol
   follows step 9
7. acetoacetyl-CoA + NADH + H+ <=> (S)-3-hydroxybutanoyl-CoA + NAD+ (EC 1.1.1.35; RXN-11662)
   enzyme: (S)-3-hydroxybutanoyl-CoA dehydrogeanse [Methylibium petroleiphilum PM1], encoded by mdpX (A2SP28)
   enzyme: (S)-3-hydroxybutyryl-CoA dehydrogenase [Metallosphaera sedula], encoded by Msed_0399 (A4YDS4)
   enzyme: hydroxybutyryl-coA dehydrogenase [Clostridium acetobutylicum], encoded by hbd (CA_C2708)
   enzyme: (S)-3-hydroxybutyryl-CoA dehydrogenase [Clostridium beijerinckii], encoded by hbd (Q8RMI3)
   follows step 4, 5
8. (S)-3-hydroxybutanoyl-CoA <=> H2O + crotonyl-CoA (EC 4.2.1.150; RXN-11667)
   enzyme: (S)-3-hydroxybutanoyl-CoA hydro-lyase (crotonoyl-CoA-forming), gene not recorded (protein enoyl-CoA hydratase subunit)
   enzyme: crotonase [Clostridium kluyveri], encoded by crt1 (A5N5C7)
   enzyme: crotonyl-CoA hydratase [Metallosphaera sedula], encoded by Msed_0399 (A4YDS4)
   enzyme: (S)-3-hydroxybutanoyl-CoA hydratase, gene not recorded (protein enoyl-CoA hydratase)
   enzyme: 3-hydroxybutyryl-CoA dehydratase [Clostridium acetobutylicum], encoded by crt (CA_C2712); inhibited by crotonyl-CoA
   enzyme: (S)-3-hydroxybutanoyl-CoA dehydrogenase [Pseudomonas putida], encoded by ech
9. crotonyl-CoA + 2 NADH + 2 oxidized ferredoxin [iron-sulfur] cluster => butanoyl-CoA + 2 NAD+ + 2 reduced ferredoxin [iron-sulfur] cluster (EC 1.3.1.109; RXN-16834)
   enzyme: butanoyl-CoA dehydrogenase (NAD+, ferredoxin), gene not recorded
10. butanoyl-CoA + NAD(P)H + H+ <=> 1-butanal + coenzyme A + NAD(P)+ (EC 1.2.1.57; BUTANAL-DEHYDROGENASE-RXN)
   enzyme: butanal dehydrogenase [Clostridium acetobutylicum], encoded by adhE2 (Q9ANR5), adhE (CA_P0162)
11. 1-butanal + NADH + H+ <=> butan-1-ol + NAD+ (EC 1.1.1.-; RXN-161)
   enzyme: butanol dehydrogenase [Clostridium acetobutylicum], encoded by adhE (CA_P0162), adhE2 (Q9ANR5)
   enzyme: butanol dehydrogenase [Clostridium acetobutylicum], encoded by bdhB (CA_C3298); cofactors: Zn2+
   enzyme: butanol dehydrogenase [Clostridium acetobutylicum], encoded by bdhA (CA_C3299); cofactors: Zn2+; inhibited by 4,7-phenanthroline, butan-1-ol (noncompetitive), (S)-NADHX (competitive), o-phenanthroline, butanoyl-CoA (competitive), coenzyme A (competitive), acetyl-CoA (competitive), ATP (competitive)
   enzyme: butyraldehyde reductase [Saccharomyces cerevisiae], encoded by YLL056C; inhibited by Zn2+, Cu2+, Ni2+
12. H+ + 1-butanal + NADPH <=> butan-1-ol + NADP+ (EC 1.1.1.2; ENZRXN-201-RXN)
   enzyme: butanal reductase [Arabidopsis thaliana], encoded by AKR4C9 (At2g37770), ChlADR (At1g54870); located in chloroplast
   enzyme: butanal reductase [Arabidopsis thaliana], encoded by SDR2b (At2g24190)
   enzyme: butanol dehydrogenase [Clostridium saccharobutylicum], encoded by adh1 (P13604)
   enzyme: butanal reducatase [Arabidopsis thaliana], encoded by ChlADR (At3g04000)
   follows step 10
13. acetoacetate + H+ => acetone + CO2 (EC 4.1.1.4; ACETOACETATE-DECARBOXYLASE-RXN)
   enzyme: acetoacetate decarboxylase, gene not recorded
   enzyme: acetoacetate decarboxylase [Clostridium acetobutylicum], encoded by adc (CA_P0165); inhibited by dodecyl sulfate, 2-oxopropane sulfonate (competitive), hydrogen cyanide, borohydride, acetonylphosphonate (competitive), p-chloromercuriphenylsulfonate, benzoylacetone, acetylacetone, acetylpyruvate (competitive), 5-nitrosalicylaldehyde, 2,4-dinitrophenyl propionate

Genes (59): adhE, fadH, ADH5, ADH1, ADH1B, ADH3, furX, adhP, adh, ADH2, eutG, todI, eutE, mhpF, dmpF, cmtH, ST2300, porA, porB, porC, porD, pfoA, porG, porE, PFR1, PS417_10515, ACAT1, mvaE, thlA1, phbA, bktB, Msed_0656, atoB, phaA, ACAT2, thl, Mpe_A3367, ERG10, AACT2, AACT1, atoA, atoD, ctfA, ctfB, mdpX, Msed_0399, hbd, crt1, crt, ech, adhE2, bdhB, bdhA, YLL056C, AKR4C9, SDR2b, ChlADR, adh1, adc

Identifier: PWY-6594
Synonyms: acetobutylicum solventogenic fermentation
Pathway class: Fermentation of Pyruvate
Sub-pathways: acetoacetate degradation (to acetyl CoA); ethanol degradation I; pyruvate fermentation to butanol I; pyruvate fermentation to ethanol III; pyruvate fermentation to acetone
Expected taxonomic range: Bacillota
Key reactions: acetoacetate decarboxylase
